MNXR166566: formate dehydrogenase-N

Reaction: menaquinol-8 + CO2 = menaquinone-8 + H(+) + formate
Mass and charge balanced.
EC numbers: 1.17.5.3 (formate dehydrogenase-N)

The same reaction in each source database:
- Rhea 29067: menaquinone-8 + formate + H(+) = menaquinol-8 + CO2
